Organism: Williopsis jadinii (Torula yeast) (Cyberlindnera jadinii)

Sub-pathway: (R)-mevalonate from acetyl-CoA
Step 3 of 3: 3-hydroxy-3-methylglutaryl-coenzyme A reductase, gene HMG, UniProt O74164, EC 1.1.1.34
  (R)-mevalonate + 2 NADP(+) + CoA = (3S)-3-hydroxy-3-methylglutaryl-CoA + 2 NADPH + 2 H(+) [RHEA:15989] PMID:9647847
  Location: Endoplasmic reticulum membrane; Multi-pass membrane protein
  Function: HMG-CoA reductase; part of the first module of ergosterol biosynthesis pathway that includes the early steps of the pathway, conserved across all eukaryotes, and which results in the formation of mevalonate from acetyl-coenzyme A (acetyl-CoA) (PubMed:9647847). In this module, the cytosolic acetyl-CoA acetyltransferase catalyzes the formation of acetoacetyl-CoA (By similarity). The hydroxymethylglutaryl-CoA synthase then condenses acetyl-CoA with acetoacetyl-CoA to form HMG-CoA (By similarity). The rate-limiting step of the early module is the reduction to mevalonate by the 3-hydroxy-3-methylglutaryl-coenzyme A (HMG-CoA) reductase (PubMed:9647847).
  Evidence for the pathway: experimental (PMID:9647847)

Pathway: (R)-mevalonate biosynthesis (metabolic intermediate biosynthesis) in Williopsis jadinii (Torula yeast) (Cyberlindnera jadinii).
